Organism: Synechococcus sp. (strain ATCC 27144 / PCC 6301 / SAUG 1402/1) (Anacystis nidulans)

Member: 7,8-didemethyl-8-hydroxy-5-deazariboflavin synthase, gene cofG (syc0648_d), UniProt Q5N4D1, EC 4.3.1.32
  5-amino-5-(4-hydroxybenzyl)-6-(D-ribitylimino)-5,6-dihydrouracil + S-adenosyl-L-methionine = 7,8-didemethyl-8-hydroxy-5-deazariboflavin + 5'-deoxyadenosine + L-methionine + NH4(+) + H(+) [RHEA:55204]
  Cofactors: [4Fe-4S] cluster
  Function: Catalyzes the radical-mediated synthesis of 7,8-didemethyl-8-hydroxy-5-deazariboflavin from 5-amino-5-(4-hydroxybenzyl)-6-(D-ribitylimino)-5,6-dihydrouracil.
  Evidence for the pathway: by sequence model
Member: 5-amino-6-(D-ribitylamino)uracil--L-tyrosine 4-hydroxyphenyl transferase, gene cofH (syc0843_c), UniProt Q5N3T7, EC 2.5.1.147
  5-amino-6-(D-ribitylamino)uracil + L-tyrosine + S-adenosyl-L-methionine = 5-amino-5-(4-hydroxybenzyl)-6-(D-ribitylimino)-5,6-dihydrouracil + 2-iminoacetate + 5'-deoxyadenosine + L-methionine + H(+) [RHEA:55200]
  Cofactors: [4Fe-4S] cluster
  Evidence for the pathway: by sequence model

Pathway: coenzyme F0 biosynthesis (cofactor biosynthesis) in Synechococcus sp. (strain ATCC 27144 / PCC 6301 / SAUG 1402/1) (Anacystis nidulans).
